Rela (MGI:MGI:103290)
GO-CAM causal activity model. Organism: Mus musculus.

Annotated activities:
- Rela has DNA binding; occurs in fibroblast [direct assay: PMID 14961764]
- Rela has DNA binding; occurs in T-helper 1 cell [direct assay: PMID 10227969]
- Rela has DNA binding [sequence orthology: PMID 15790681]
- Rela has DNA binding; occurs in granulocyte [direct assay: PMID 15845452]
- Rela has DNA-binding transcription factor activity [direct assay: PMID 14568984]
- Rela has RNA polymerase II cis-regulatory region sequence-specific DNA binding; input Psme2 [direct assay: PMID 15944286]
- Rela has RNA polymerase II cis-regulatory region sequence-specific DNA binding [direct assay: PMID 16207754]
- Rela has RNA polymerase II transcription regulatory region sequence-specific DNA binding [sequence orthology: PMID 7959007]
- Rela has chromatin binding; input Dkk4 [direct assay: PMID 19619491]
- Rela has chromatin binding; input Wnt10b [direct assay: PMID 19619491]
- Rela has chromatin binding; input Ankrd2; occurs in diaphragm [direct assay: PMID 20442316]
- Rela has chromatin binding; occurs in bone marrow macrophage [direct assay: PMID 24768298]
- Rela acts causally upstream of or within response to bacterium [direct assay: PMID 15661922]
- Rela acts causally upstream of or within negative regulation of extrinsic apoptotic signaling pathway [direct assay: PMID 22244329]
- Rela acts causally upstream of or within hair follicle development (results in development of integumental system) [mutant phenotype: PMID 16481354]
- Rela acts causally upstream of or within cellular response to biotic stimulus [direct assay: PMID 23262141]
- Rela acts causally upstream of or within hair follicle development (results in development of hair follicle) [mutant phenotype: PMID 16481354]
- Rela acts causally upstream of or within response to muscle stretch (occurs in diaphragm) [direct assay: PMID 20442316]
- Rela acts causally upstream of or within regulation of inflammatory response [mutant phenotype: PMID 24501220]
- Rela acts causally upstream of or within nucleotide-binding oligomerization domain containing 2 signaling pathway [sequence orthology: GO_REF:0000008]
- Rela acts causally upstream of or within animal organ morphogenesis [mutant phenotype: PMID 9120401]
- Rela acts causally upstream of or within cellular response to hepatocyte growth factor stimulus [direct assay: PMID 21072211]
- Rela acts causally upstream of or within positive regulation of DNA-templated transcription [direct assay: PMID 14568984]
- Rela acts causally upstream of or within defense response [mutant phenotype: PMID 9120401]
- Rela acts causally upstream of or within positive regulation of interleukin-12 production [direct assay: PMID 14568984]
- Rela acts causally upstream of or within negative regulation of protein catabolic process [mutant phenotype: PMID 15923614]
- Rela acts causally upstream of or within response to muramyl dipeptide (occurs in macrophage) [direct assay: PMID 12527755]
- Rela has protein binding; input Ep300 [physical interaction: PMID 11567019]
- Rela has protein binding; input Snip1 [physical interaction: PMID 11567019]
- Rela has protein binding; input Ppp1r13l [physical interaction: PMID 15661756]
- Rela has protein binding; input Carm1 [physical interaction: PMID 15616592]
- Rela has protein binding; input Pias4; occurs in keratinocyte [physical interaction: PMID 20054338]
- Rela has sequence-specific DNA binding; input Mir7578 [direct assay: PMID 23184950]
- Rela has transcription coactivator activity; part of canonical NF-kappaB signal transduction; part of positive regulation of transcription by RNA polymerase II [direct assay: PMID 8289784]
- Rela has transcription regulator activity; input Zfta; occurs in nucleus; part of positive regulation of DNA-templated transcription [curator inference, direct assay: PMID 35087169]
Other statements:
- Rela (located in cytoplasm (part of cerebral cortex; part of CNS neuron (sensu Vertebrata))) [direct assay: PMID 11567019]
- Rela (located in cytoplasm (part of fibroblast)) [direct assay: PMID 14961764]
- Rela (located in cytoplasm (part of macrophage)) [direct assay: PMID 12527755]
- Rela (located in cytoplasm) [direct assay: PMID 22227519]
- Rela (located in cytosol (part of thymocyte)) [direct assay: PMID 11931770]
- Rela (located in nucleus (part of T cell)) [direct assay: PMID 21874024]
- Rela (located in nucleus (part of T-helper 1 cell)) [direct assay: PMID 10227969]
- Rela (located in nucleus (part of cerebral cortex; part of CNS neuron (sensu Vertebrata))) [direct assay: PMID 11567019]
- Rela (located in nucleus (part of fibroblast)) [direct assay: PMID 14961764]
- Rela (located in nucleus (part of macrophage)) [direct assay: PMID 15220916]
- Rela (located in nucleus (part of thymocyte)) [direct assay: PMID 11931770]
- Rela (located in nucleus) [direct assay: PMID 15817708]